Reaction: 2-Dehydro-L-gulonate + NADP(+) = NADPH + 2,5-didehydro-D-gluconate
Not balanced or not checked.

The same reaction in each source database:
- BiGG: 2-Dehydro-L-gulonate + Nicotinamide adenine dinucleotide phosphate = 2,5-diketo-D-gluconate + H+ + Nicotinamide adenine dinucleotide phosphate - reduced
- ModelSEED: NADPH + H+ + 2,5-diketo-D-gluconate = NADP + 2-Dehydro-L-gulonate

Names: 2,5-diketo-D-gluconate reductase; 2-dehydro-L-idonate:NADP+ 5-oxidoreductase; R08878; 2,5-didehydrogluconate reductase (2-dehydro-D-gluconate-forming)
EC numbers: 1.1.1.-; 1.1.1.274 (2,5-didehydrogluconate reductase (2-dehydro-D-gluconate-forming))
Source identifiers: BiGG DKGLCNR1, ModelSEED rxn08345
MetaNetX MNXR97489
